Curated chemical-gene interactions, Comparative Toxicogenomics Database
Organism: Bos taurus

Effects on cell and tissue processes:
- the compound results in increased estradiol secretion, in Granulosa Cells (PMID 25771128)
- the compound results in increased oxytocin production, in Granulosa Cells (PMID 25771128)
- the compound results in increased oxytocin production, in Luteal Cells (PMID 25771128)
- the compound inhibits the reaction [Oxytocin results in increased prostaglandin secretion], in Granulosa Cells (PMID 25771128)
- the compound results in increased testosterone secretion, in Granulosa Cells (PMID 25771128)

Compound: Aldrin (MeSH D000452)
